MNXR112355: (S)-2-hydroxypropylphosphonate,NADH:oxygen epoxidase

Reaction: (1R,2S)-epoxypropylphosphonate (MNXM3733) + 2 H2O (WATER) = H2O2 (MNXM732620) + (S)-2-hydroxypropylphosphonate (MNXM732953)
Mass and charge balanced.
Compounds:
- (1R,2S)-epoxypropylphosphonate (MNXM3733; chebi:62247), C3H6O4P, charge -1, SMILES C[C@@H]1O[C@@H]1P(=O)([O-])O
- H2O (WATER; mnx:WATER), H2O, charge 0, SMILES [H]O[H]
- H2O2 (MNXM732620; chebi:16240), H2O2, charge 0, SMILES [H]OO[H]
- (S)-2-hydroxypropylphosphonate (MNXM732953; chebi:62246), C3H8O4P, charge -1, SMILES C[C@H](O)CP(=O)([O-])O
EC numbers: 1.11.1.23 ((S)-2-hydroxypropylphosphonic acid epoxidase)

The same reaction in each source database:
- KEGG R08863 ((S)-2-hydroxypropylphosphonate,NADH:oxygen epoxidase): (S)-2-Hydroxypropylphosphonate + Hydrogen peroxide <=> Fosfomycin + 2 H2O
- MetaCyc RXN-9011: (S)-2-hydroxypropylphosphonate + hydrogen peroxide => fosfomycin + 2 H2O
- Rhea 10808: (S)-2-hydroxypropylphosphonate + H2O2 = (1R,2S)-epoxypropylphosphonate + 2 H2O
- ModelSEED rxn39924 ((S)-2-hydroxypropylphosphonate,NADH:oxygen epoxidase): H2O2 + 2-Hydroxypropylphosphonate = 2 H2O + Fosfomycin
